Organism: Shewanella woodyi (strain ATCC 51908 / MS32)

Sub-pathway: S-adenosyl-L-methionine from L-methionine
Step 1 of 1: S-adenosylmethionine synthase, gene metK (Swoo_0875), UniProt B1KF18, EC 2.5.1.6
  L-methionine + ATP + H2O = S-adenosyl-L-methionine + phosphate + diphosphate [RHEA:21080]
  Cofactors: Mg(2+), K(+)
  Location: Cytoplasm
  Function: Catalyzes the formation of S-adenosylmethionine (AdoMet) from methionine and ATP. The overall synthetic reaction is composed of two sequential steps, AdoMet formation and the subsequent tripolyphosphate hydrolysis which occurs prior to release of AdoMet from the enzyme.
  Evidence for the pathway: by sequence model

Pathway: S-adenosyl-L-methionine biosynthesis (amino-acid biosynthesis) in Shewanella woodyi (strain ATCC 51908 / MS32).
